Regulator: RHEB
Type: protein
Organism: Homo sapiens
Identifier: Q15382
Protein name: GTP-binding protein Rheb

Targets:
RHEB up-regulates the activity of mTORC1 (complex). PMID 19222999, PMID 19299511
RHEB up-regulates the activity of MTOR by binding. PMID 20006481, PMID 15854902
RHEB up-regulates PLD1 by binding. PMID 18550814
RHEB down-regulates the activity of EIF2AK3 by binding. PMID 25660019
RHEB down-regulates FKBP8 by binding. PMID 17991864
RHEB down-regulates the activity of FKBP8 as a GTPase-activating protein. PMID 19222999